Organism: Homo sapiens
Source: CORUM
Cell line: COS-7 cells
Purification: enzyme linked immunosorbent assay
Reference: PMID 20054210

Subunits (2):
- NPY2R (neuropeptide Y receptor Y2): Neuropeptide Y receptor type 2
- MC3R (melanocortin 3 receptor): Melanocortin receptor 3

Complex: MC3R-NPY2R complex
Functions: melanocortin receptor activity; neuropeptide Y receptor activity; G protein-coupled receptor signaling pathway; neuropeptide signaling pathway
